Equation: 3-phenylpyruvate = enol-phenylpyruvate
Left side:
- 3-phenylpyruvate [keto-phenylpyruvate]: CHEBI:18005; formula C9H7O3, charge -1; SMILES O=C([O-])C(=O)Cc1ccccc1
Right side:
- enol-phenylpyruvate: CHEBI:16815; formula C9H7O3, charge -1; SMILES O=C([O-])C(O)=Cc1ccccc1
Reaction SMILES (left to right): O=C([O-])C(=O)CC1=CC=CC=C1>>O=C([O-])C(O)=CC1=CC=CC=C1
Status: approved, chemically balanced.

Enzymes curated in Swiss-Prot (17 proteins, 17 organisms):
- Homo sapiens (Human): MIF (P14174; experimental; PMID:11439086)
- Mus musculus (Mouse): Mif (P34884; experimental; PMID:10933783, PMID:16780921, PMID:19188446)
- Trichuris trichiura (Whipworm) (Trichocephalus trichiurus): (P81748; experimental; PMID:11439086)
- Bos taurus (Bovine): MIF (P80177; by similarity)
- Brugia malayi (Filarial nematode worm): Bm1_28435 (P91850)
- Gallus gallus (Chicken): MIF (Q02960; by similarity)
- Macaca fascicularis (Crab-eating macaque) (Cynomolgus monkey): MIF (Q4R549; by similarity)
- Macaca mulatta (Rhesus macaque): MIF (Q6DN04; by similarity)
- Meriones unguiculatus (Mongolian jird) (Gerbillus unguiculatus): MIF (O55052; by similarity)
- Onchocerca volvulus: mif1 (Q963F7; by similarity)
- Ovis aries (Sheep): MIF (Q1ZZU7; by similarity)
- Rattus norvegicus (Rat): Mif (P30904; by similarity)
- Sus scrofa (Pig): MIF (P80928; by similarity)
- Trichinella spiralis (Trichina worm): (P81529)
- Wuchereria bancrofti: MIF (O44786)
- Xenopus laevis (African clawed frog): mif (Q76BK2; by similarity)
- Xenopus tropicalis (Western clawed frog) (Silurana tropicalis): mif (A9JSE7; by similarity)

Literature: PMID:11439086, PMID:19188446

Enzyme classification: EC 5.3.2.1, phenylpyruvate tautomerase
Gene Ontology function: GO:0050178 phenylpyruvate tautomerase activity
Cross-references: EcoCyc PHENYLPYRUVATE-TAUTOMERASE-RXN; MetaCyc PHENYLPYRUVATE-TAUTOMERASE-RXN; KEGG R01378
Rhea entry RHEA:17097.
